# HOXD13 (homeobox D13)

Organism: Homo sapiens
Source: TRRUST v2
Content: regulatory links found by sentence-based text mining and checked by hand

Targets, direction not stated (1):
- FHL1 (four and a half LIM domains 1): PMID 18758158
